An enzyme

Reaction
- 2,3-didehydroadipoyl-CoA + acetyl-CoA = CoA + 3-oxo-5,6-didehydrosuberoyl-CoA

Reactions in KEGG
- 3-Oxo-5,6-dehydrosuberyl-CoA + CoA <=> 5-Carboxy-2-pentenoyl-CoA + Acetyl-CoA (R09839)

Substrates
- 2,3-didehydroadipoyl-CoA; acetyl-CoA

Products
- CoA; 3-oxo-5,6-didehydrosuberoyl-CoA

Pathways
- Phenylalanine metabolism (map00360)
- Metabolic pathways (map01100)
- Microbial metabolism in diverse environments (map01120)

This enzyme is 3-oxo-5,6-didehydrosuberyl-CoA thiolase.
EC 2.3.1.223
Class: Transferases > Acyltransferases > Transferring groups other than aminoacyl groups
Systematic name: 2,3-didehydroadipoyl-CoA:acetyl-CoA C-didehydroadipoyltransferase (double bond migration)
Also called: paaJ (gene name)

Comment
- The enzyme acts in the opposite direction. The enzymes from the bacteria Escherichia coli and Pseudomonas sp. Y2 also have the activity of EC 2.3.1.174 (3-oxoadipyl-CoA thiolase).

Orthologs
- 3-oxo-5,6-didehydrosuberyl-CoA/3-oxoadipyl-CoA thiolase (paaJ, K02615): E. coli paaJ

History
- EC 2.3.1.223 created 2013

References
- Teufel R et al. Bacterial phenylalanine and phenylacetate catabolic pathway revealed. Proc Natl Acad Sci U S A 107:14390-5 (2010) PMID:20660314
